Utility of NO and H2S donating platforms in managing COVID-19: Rationale and promise
Utility of NO and H2S donating platforms in managing COVID-19: Rationale and promise. Palak P. Oza, et al. Nitric Oxide. 2022 Aug 24 ;128:72-102. PMC9398942, F5

NO and H2S crosstalk. NO, and H2S interact at multiple levels to mutually impact production and downstream signaling and create new reaction products. NO – enzymatically produced from l-arginine by nNOS, eNOS, and iNOS mediates most of its downstream effects through the sGC-cGMP pathway. Superoxide reduces NO production by causing NOS uncoupling and consumes NO to form peroxynitrite. NO signaling is terminated by PDE5A, which degrades cGMP. H2S is produced enzymatically by CBS, CSE, and 3-MST in conjunction with CAT. NO upregulates CSE expression and, in a cell-free system, inhibits CBS activity. H2S has a dual effect on eNOS activity and expression that may be dependent on the release kinetics of donor molecules, concentration, and other factors; it may either inhibit eNOS or increase eNOS activity via intracellular Ca2+ release or Akt-mediated phosphorylation. Similar biphasic effects are noted upon NF-κB, the transcription factor for iNOS. H2S also reduces superoxide production, thereby reducing NO consumption to produce peroxynitrite; additionally, H2S is a scavenger of peroxynitrite as well. H2S augments downstream signaling of NO by increasing sGC activity and inhibiting PDE5A. NO and H2S may also combine to form new species such as RSNO, HNO, and HSNO, which produce different effects than either gasotransmitter alone.Abbreviations: 3-MST, 3-mercaptopyruvate sulfurtransferase; Ca2+, calcium ion; CAT, cysteine aminotransferase; CBS, cystathionine β-synthase; cGMP, cyclic guanosine monophosphate; CSE, cystathionine γ-lyase; eNOS, endothelial nitric oxide synthase; H2S, hydrogen sulfide; HNO, nitroxyl; HSNO, thionitrous acid; iNOS, inducible nitric oxide synthase; NF-κB, nuclear factor kappa light chain enhancer of activated B cells; nNOS, neuronal nitric oxide synthase; NO, nitric oxide; PDE5A, phosphodiesterase type 5A; RSNO, nitrosothiol; sGC, soluble guanylyl cyclase; RSNO, nitrosothiol; HSNO, thionitrous acid; H2Sn, polysulfide; HNO, nitroxyl; ONSS−, nitropersulfide.

Text mining of the figure suggests these Homo sapiens genes: PDE5A, CBS, CAT
Text mining of the figure suggests these Mus musculus genes: Pde5a, Cbs, Cat
